SBML model, repository matthiaskoenig/sbmlutils: diauxic (UPDATE)

Diauxic Growth Model
Model version: 10
UPDATE submodel
Submodel for dynamically updating the metabolite count. This updates the ode model based on the FBA fluxes.
Description
Dynamic Flux Balance Analysis of Diauxic Growth in Escherichia coli
The key variables in the mathematical model of the metabolic network are the glucose concentration (Glcxt), the acetate concentration (Ac), the biomass concentration (X), and the oxygen concentration (O2) in the gas phase.
This file has been produced by Matthias Koenig.
Copyright © 2017 Matthias Koenig
Redistribution and use of any part of this model, with or without modification, are permitted provided that the following conditions are met:
Redistributions of this SBML file must retain the above copyright notice, this list of conditions and the following disclaimer.
Redistributions in a different form must reproduce the above copyright notice, this list of conditions and the following disclaimer in the documentation and/or other materials provided with the distribution.

Compartments: bioreactor (size 1)

Species
- glucose: symbol Glcxt; initial 1
- acetate: symbol Ac; initial 1
- oxygen: symbol O2; initial 1
- biomass: symbol X; initial 1

Reactions
1. update_Glcxt: glucose => (nothing)
   modifier: biomass
   rate = (-EX_Glcxt) * X * 1
2. update_Ac: acetate => (nothing)
   modifier: biomass
   rate = (-EX_Ac) * X * 1
3. update_O2: oxygen => (nothing)
   modifier: biomass
   rate = (-EX_O2) * X * 1
4. update_X: biomass => (nothing)
   modifier: biomass
   rate = (-EX_X) * X * 1

Parameters
EX_Glcxt = 1 10^-3 mole 3600*second^-1; EX_Ac = 1 10^-3 mole 3600*second^-1; EX_O2 = 1 10^-3 mole 3600*second^-1; EX_X = 1 10^-3 mole 3600*second^-1